GALT (Homo sapiens): relations recorded in PathBank
Pathway Commons derived these pairs by rule from the database's reactions. Any PMIDs belong to those reactions, and may not test the pair.

GALT catalyses a step that follows the step catalysed by PYGL.
GALT catalyses a step that precedes the step catalysed by GYS2; PGM2L1.